Rapgef2 Connects GPCR-Mediated cAMP Signals to ERK Activation in Neuronal and Endocrine Cells
Rapgef2 Connects GPCR-Mediated cAMP Signals to ERK Activation in Neuronal and Endocrine Cells. Andrew C. Emery, et al. Sci Signal. ;6(281):ra51-ra51. PMC3932028, F5

Demonstrated signaling connections are presented as black arrows, pharmacological activators are connected to their targets with green arrows, and pharmacological inhibitors are connected to their targets by red blunt-ended arrows. SQ22,536 served as a polypharmacological agent: its observed IC50 values at its two targets in NS-1 cells are 10 μM (AC) and 170 μM (Rapgef2). Cat, catalytic subunit of PKA; Reg, regulatory subunit of PKA. The protein product of the Rapgef2 gene has been referred to variously as CNrasGEF, PDZ-GEF1, RA-GEF, nRapGEP, and its activity as the NCS (neuritogenic cAMP sensor) (, ). The protein products of the Rapgef3 and Rapgef4 genes are variously referred to as Epac1/2 and cAMP-GEFI/II.

Text mining of the figure suggests these Homo sapiens genes: RAPGEF2, CAT, RAPGEF4, RAPGEF3, ELK1
Text mining of the figure suggests these Mus musculus genes: ac, Rapgef2, gs, Gs, Cat, Rapgef4, Rapgef3, Elk1
